dodecanoyl-AMP (cpd41218) in ModelSEED biochemistry

formula C22H35N5O8P, charge -1; SMILES CCCCCCCCCCCC(=O)OP(=O)([O-])OC[C@H]1O[C@@H](n2cnc3c(N)ncnc32)[C@H](O)[C@@H]1O; InChIKey IKBWVSPLSBIYSK-CIVUBGFFSA-M

Synonyms: 5'-O-[(dodecanoyloxy)phosphinato]adenosine; C12-AMP(1-); dodecanoyl adenylate(1-); lauroyl adenylate(1-); lauroyl-AMP(1-)

ChEBI 83623

Formed in:
- ATP + H+ + ddca <=> PPi + dodecanoyl-AMP (rxn51778)
Consumed in:
- ACP + dodecanoyl-AMP <=> AMP + H+ + Dodecanoyl-ACP (rxn52297)